MNXR156913: Exchange of 1-Stearoylglycerol

Reaction: 1-octadecanoylglycerol [side 1] = 1-octadecanoylglycerol [side 2]
Mass and charge balanced. Transport between compartments.
Compounds:
- 1-octadecanoylglycerol (MNXM730611; chebi:75555), C21H42O4, charge 0, SMILES CCCCCCCCCCCCCCCCCC(=O)OCC(O)CO

The same reaction in each source database:
- BiGG EX_magste_hs_e (Exchange of 1-Stearoylglycerol): 1-Stearoylglycerol [model boundary] = 1-Stearoylglycerol [extracellular]
